Reaction: GDP-L-fucose + N-Acetyllactosamine <-> GDP + 1,4-beta-D-Galactosyl-(alpha-1,2-L-fucosyl)-N-acetyl-D-glucosamine (SABIO-RK)
MetaNetX Reaction: MNXR132531

Mus musculus: type 2 galactoside ?-(1,2)-fucosyltransferase (EC 2.4.1.344), Fut1 (O09160). Source: Molecular cloning, chromosomal assignment and tissue-specific expression of a murine alpha(1,2)fucosyltransferase expressed in thymic and epididymal epithelial cells (PMID 9355741).
  GDP-L-fucose + N-Acetyllactosamine => 1,4-beta-D-Galactosyl-(alpha-1,2-L-fucosyl)-N-acetyl-D-glucosamine + GDP; rate law Michaelis-Menten; recombinant; pH 6.1, 37 °C; Km(N-Acetyllactosamine) 0.0143 M, concentration(GDP-L-fucose) 3e-06 M, concentration(N-Acetyllactosamine) 0.0005 to 0.05 M
Rattus norvegicus: type 2 galactoside ?-(1,2)-fucosyltransferase (EC 2.4.1.344), Fut1 (Q10980). Source: Comparison of the three rat GDP-L-fucose:beta-D-galactoside 2-alpha-L-fucosyltransferases FTA, FTB and FTC (PMID 11179967).
  GDP-L-fucose + N-Acetyllactosamine => 1,4-beta-D-Galactosyl-(alpha-1,2-L-fucosyl)-N-acetyl-D-glucosamine + GDP; rate law Michaelis-Menten; recombinant; pH 6, 37 °C; Km(N-Acetyllactosamine) 0.0052 M, Vmax 4.444e-14 mol/s, Vmax/Km(N-Acetyllactosamine) 8.333e-12 l s^-1, concentration(GDP-L-fucose) 0.000117 M
Rattus norvegicus: type 2 galactoside ?-(1,2)-fucosyltransferase (EC 2.4.1.344), Fut2 (Q10984). Source: Comparison of the three rat GDP-L-fucose:beta-D-galactoside 2-alpha-L-fucosyltransferases FTA, FTB and FTC (PMID 11179967).
  GDP-L-fucose + N-Acetyllactosamine => GDP + 1,4-beta-D-Galactosyl-(alpha-1,2-L-fucosyl)-N-acetyl-D-glucosamine; rate law Michaelis-Menten; recombinant; pH 6, 37 °C; Km(N-Acetyllactosamine) 0.02 M, Vmax/Km(N-Acetyllactosamine) 4.167e-13 l s^-1, Vmax 8.333e-15 mol/s, concentration(GDP-L-fucose) 0.000117 M
Sus scrofa: galactoside 2-alpha-L-fucosyltransferase (EC 2.4.1.69), FUT2 (Q10982). Source: Enzymatic properties of the beta-galactoside alpha 1 leads to 2 fucosyltransferase from porcine submaxillary gland (PMID 7372640).
  N-Acetyllactosamine + GDP-L-fucose => 1,4-beta-D-Galactosyl-(alpha-1,2-L-fucosyl)-N-acetyl-D-glucosamine + GDP; tissue submaxillary gland; cofactor Mn2+; rate law Rapid equilibrium random; pH 6, 37 °C; concentration(GDP-L-fucose) 1e-05 M, Km(N-Acetyllactosamine) 0.00211 M, concentration(Mn2+) 0.02 M